Text mining of the figure suggests these Homo sapiens genes: ATM, BCL2, BAX, APAF1

Caption: Pathways of CDT-mediated apoptosis in mammalian cells. Following CDT-induced DNA double strand breaks, the ATM-mediated DNA damage response is activated, which (directly or through Chk2) phosphorylates and activates p53 leading to activation of the intrinsic apoptotic pathway. Accumulation of fully phosphorylated active p53 overrides anti-apoptotic Bcl-2 while promoting the formation of pro-apoptotic Bcl-2-associated X (Bax) and Bcl-2 homologous antagonist killer (Bak) protein oligomers on the mitochondrial outer membrane by transcriptional upregulation of pro-apoptotic BH3-only proteins. These interactions result in the release of cytochrome c from mitochondria and activation of caspase-9 within the apoptosome. Activated caspase-9 in turn activates the executioner caspases-3 and -7 leading to apoptotic cell death. Activation of the extrinsic apoptotic pathway following DSB through caspase-8 has been suggested in human B lymphoblastoid JY and monocytic 28SC cell lines (; ). In a p53-mutated background, the intrinsic apoptotic pathway may be activated by either caspase-2-mediated Bax/Bak translocation, Chk2 causing E2F1/p73-mediated transcriptional upregulation of pro-apoptotic BH3-only proteins and leading to Bax/Bak mitochondrial translocation, or degradation of Bcl-2 (putative interactions are drawn as dotted lines).
Paper: Cytolethal distending toxin: a conserved bacterial genotoxin that blocks cell cycle progression, leading to apoptosis of a broad range of mammalian cell lineages. Rasika N. Jinadasa, et al. Microbiology. 2011 Jul;157(Pt 7):1851-1875. PMC3167888, Fig. 6
Pathway figure: Cytolethal distending toxin: a conserved bacterial genotoxin that blocks cell cycle progression, leading to apoptosis of a broad range of mammalian cell lineages
